MNXR171070: reaction in the MetaNetX namespace

Reaction: O-(ADP-D-ribosyl)-L-seryl-[protein] (MNXM1091033) + nicotinamide (MNXM216) = L-seryl-[protein] (MNXM1091328) + NAD(+) (MNXM8)
Not balanced or not checked.

The same reaction in each source database:
- Rhea 58232: L-seryl-[protein] + NAD(+) = O-(ADP-D-ribosyl)-L-seryl-[protein] + nicotinamide + H(+)
